Possible Homo sapiens genes, matched automatically to the figure's text: BRCA2, E2F7, BUB1, FANCA, CBLB, EGFR, FGFR2, BRAF, SCRIB, BRCA1, RASSF2, KSR1, KRAS, ERBB2, PTPN11, SHC3, SOS1, PDGFRA, PDGFRB, FGFR4, SI, RAF1, MAL, PLAT, CASP8, SOST, GAN, RELA

Caption: Biological implication of subnetworks in the context of pathway. A Subnetworks from TCGA-LUAD (TCGA Lung Adenocarcinoma) are mapped to the RAS pathway. Genes colored in red are present in the COSMIC Cancer Gene Census. Blue oval: genes in KRAS-SHC3; Red oval: genes in BRCA2-FANCA. B Subnetworks from TCGA-BRCA (TCGA Breast Invasive Carcinoma) are mapped to the RAS pathway and associated with survival. Red oval: genes in ERBB2-FGFR2; Blue oval: genes in BRAF-SCRIB; Yellow oval: genes in BRCA2-FANCA. P-values are combined p-values from gene-pair fisher’s tests. The KM-plot of survival analysis is obtained from the comparison of mutated vs. non-mutated samples for four genes in the subnetwork ERBB2-FGFR2. Coxph p-values adjusted by sex and age for both single gene and a group by subnetwork genes are shown in the table
Paper: gcMECM: graph clustering of mutual exclusivity of cancer mutations. Ying Hu, et al. BMC Bioinformatics. 2021;22:592. PMC8670134, F2
Pathway figure: gcMECM: graph clustering of mutual exclusivity of cancer mutations
